Organism: Actinobacillus pleuropneumoniae serotype 3 (strain JL03)

Member: 4-hydroxybenzoate octaprenyltransferase, gene ubiA (APJL_0829), UniProt B0BPA2, EC 2.5.1.39
  all-trans-octaprenyl diphosphate + 4-hydroxybenzoate = 4-hydroxy-3-(all-trans-octaprenyl)benzoate + diphosphate [RHEA:27782]
  Cofactors: Mg(2+)
  Location: Cell inner membrane; Multi-pass membrane protein
  Evidence for the pathway: by sequence model
Member: 3-octaprenyl-4-hydroxybenzoate carboxy-lyase, gene ubiD (APJL_1471), UniProt B0BR38, EC 4.1.1.98
  a 4-hydroxy-3-(all-trans-polyprenyl)benzoate + H(+) = a 2-(all-trans-polyprenyl)phenol + CO2 [RHEA:41680]
  Cofactors: prenylated FMN, Mn(2+)
  Location: Cell membrane; Peripheral membrane protein
  Evidence for the pathway: by sequence model
Regulator: Probable protein kinase UbiB, gene ubiB (APJL_2032), UniProt B0BU10, EC 2.7.-.-
  Location: Cell inner membrane; Single-pass membrane protein
  Function: Is probably a protein kinase regulator of UbiI activity which is involved in aerobic coenzyme Q (ubiquinone) biosynthesis.

Pathway: ubiquinone biosynthesis (cofactor biosynthesis) in Actinobacillus pleuropneumoniae serotype 3 (strain JL03).
